Pathway figure: Evolutionary conflicts between viruses and restriction factors shape immunity
Paper: Evolutionary conflicts between viruses and restriction factors shape immunity. Nisha K. Duggal, et al. Nat Rev Immunol. ;12(10):687-695. PMC3690816, F1

Caption: (A) Degradation. The lentiviral accessory protein Vpx antagonizes the host restriction factor SAMHD1 by targeting it for degradation, . Vpx bridges SAMHD1 to an E3 Ubiquitin (Ub) ligase complex, which ubiquitylates SAMHD1, thus targeting SAMHD1 for degradation by the proteasome. (B) Mislocalization and sequestration. The HIV-1 accessory protein Vpu antagonizes the host restriction factor Tetherin by mislocalization leading to functional downregulation. Vpu interacts with tetherin at the plasma membrane and trafficks it to the early endosome. Tetherin is then sequestered in the trans-Golgi network (TGN), where it is unable to restrict viral budding from the cell surface, or degraded in the lysosome. (C) Mimicry. The poxvirus accessory protein K3L antagonizes the host PKR pathway by acting as a mimic of the PKR substrate, eIF2α. PKR is activated by binding to double-stranded RNA and induces an antiviral signaling pathway that leads to the inhibition of protein translation. By competing with eIF2α for binding to PKR, K3L prevents eIF2α from inhibiting translation.
